Organism: Streptococcus agalactiae serotype Ia (strain ATCC 27591 / A909 / CDC SS700)

Member: Beta-ketoacyl-[acyl-carrier-protein] synthase III, gene fabH (SAK_0418), UniProt Q3K338, EC 2.3.1.180
  malonyl-[ACP] + acetyl-CoA + H(+) = 3-oxobutanoyl-[ACP] + CO2 + CoA [RHEA:12080]
  Location: Cytoplasm
  Function: Catalyzes the condensation reaction of fatty acid synthesis by the addition to an acyl acceptor of two carbons from malonyl-ACP. Catalyzes the first condensation reaction which initiates fatty acid synthesis and may therefore play a role in governing the total rate of fatty acid production. Possesses both acetoacetyl-ACP synthase and acetyl transacylase activities. Its substrate specificity determines the biosynthesis of branched-chain and/or straight-chain of fatty acids.
  Evidence for the pathway: by sequence model

Pathway: fatty acid biosynthesis (lipid metabolism) in Streptococcus agalactiae serotype Ia (strain ATCC 27591 / A909 / CDC SS700).
